Complex: High-throughput cluster 96
Organism: Saccharomyces cerevisiae S288C
Source: YHTP2008, clusters from affinity purification and mass spectrometry

Subunits:
APL1
APL3
APM4
APS2

Related known complex: AP-2 complex